bbs10 (ZFIN:ZDB-GENE-060503-355)
GO-CAM causal activity model. Organism: Danio rerio.

Annotated activities:
- bbs10 acts causally upstream of or within convergent extension involved in gastrulation [PMID 16582908]
- bbs10 acts causally upstream of or within gastrulation [PMID 20498079]
- bbs10 acts causally upstream of or within convergent extension [PMID 25439097]